MNXR123789: pyrroline-5-carboxylate reductase

Reaction: (3R,5S)-1-pyrroline-3-hydroxy-5-carboxylate + NAD(P)H = NAD(P) + trans-4-hydroxy-L-proline
Not balanced or not checked.
Compounds:
- (3R,5S)-1-pyrroline-3-hydroxy-5-carboxylate (MNXM1372469; chebi:62612), C5H6NO3, charge -1, SMILES O=C([O-])[C@@H]1C[C@@H](O)C=N1
- NAD(P)H (MNXM162231; metacycM:NADH-P-OR-NOP), C21H26N7O14P2*, charge -2, SMILES [*]O[C@@H]1[C@H](O)[C@@H](COP(=O)([O-])OP(=O)([O-])OC[C@H]2O[C@@H](N3C=CCC(C(N)=O)=C3)[C@H](O)[C@@H]2O)O[C@H]1N1C=NC2=C1N=CN=C2N
- NAD(P) (MNXM137; metacycM:NAD-P-OR-NOP), C21H25N7O14P2*, charge -1, SMILES [*]O[C@@H]1[C@H](O)[C@@H](COP(=O)([O-])OP(=O)([O-])OC[C@H]2O[C@@H]([N+]3=CC=CC(C(N)=O)=C3)[C@H](O)[C@@H]2O)O[C@H]1N1C=NC2=C(N)N=CN=C21
- trans-4-hydroxy-L-proline (MNXM736064; chebi:58375), C5H9NO3, charge 0, SMILES O=C([O-])[C@@H]1C[C@@H](O)C[NH2+]1
EC numbers: 1.5.1.2 (pyrroline-5-carboxylate reductase)

The same reaction in each source database:
- MetaCyc RXN66-546: trans-4-hydroxy-L-proline + NAD(P)+ <= NAD(P)H + (3R,5S)-3-hydroxy-1-pyrroline-5-carboxylate + 2 H+
- ModelSEED rxn45561: trans-4-Hydroxy-L-proline + NAD-P-OR-NOP = 2 H+ + 3-Hydroxy-L-1-pyrroline-5-carboxylate + NADH-P-OR-NOP
